Pathway figure: Molecular mechanisms underlying cell cycle by cancer stem-like cells
Paper: Molecular Mechanisms Governing the Stem Cell’s Fate in Brain Cancer: Factors of Stemness and Quiescence. Valeriia Gulaia, et al. Front Cell Neurosci. 2018;12:388. PMC6252330, Figure 1
Possible Homo sapiens genes, matched automatically to the figure's text: CDK1, CDK2, CDK6, CDK4, PTEN, TSC1, TSC2, CDK3, HES1

Caption: Molecular mechanisms underlying entrance and quite G0-phase of cell cycle by cancer stem-like cells (CSCs). Conventional four phases of the cell cycle are regulated by a specific complex of cyclin and cyclin-dependent kinase (CDK). The regulatory machinery of G1 progression overlaps with decision mechanism about the commitment to quiescence or proliferation. In case of GFs/mitogens availability, CDK4/6/cyclin D complex phosphorylates Rb causing E2F release, which in turn activates cyclin E. CDK2/cyclin E complex drives G1 to S phase transition. CDK4/6/cyclin D complex also removes p21 and p27 inhibition on CDK2. Cells in G1 phase can exit the cell cycle and enter G0 phase as quiescent, senescent, or differentiated cells. In case of nutrition withdraw or hypoxia, Rb renders E2F bound and as a result CDK2/cyclin E complex is inhibited by p21/p27. Alternatively, activation of non-canonical Wnt (ncWnt) signaling causes quiescence induction via Rho-GTPase/Cdc42 complex. PTEN causes G0 entrance by inhibiting CDK4/6/cyclin D complex or Akt pathway. As a result, cells are driven into quiescence. CDK3/cyclin C complex, Notch, canonical Wnt (cWnt) signaling, or Akt/mTORC1 pathway can drive cells to enter cell cycle again. In response to mTORC1 signaling, quiescent cells can transit into the GAlert phase and become poised for rapid cell cycle entry.
